PLEK (pleckstrin)
Signalling relations curated in SPIKE. Organism: Homo sapiens.

Upstream: MYC inhibits (-) PLEK by transcription regulation. MYC putative target genes [Zeller 2006, PMID 17093053]